Pathway figure: Upon CpG stimulation, the canonical TLR9 machinery activates NFKB, resulting in Syk-independent transcription of proinflammatory cytokines like IL-6 and TNFA
Paper: Spleen Tyrosine Kinase (Syk)-dependent Calcium Signals Mediate Efficient CpG-induced Exocytosis of Tumor Necrosis Factor α (TNFα) in Innate Immune Cells. Sheila Rao, et al. J Biol Chem. 2013 May 3;288(18):12448-12458. PMC3642293, F8

Caption: Upon CpG stimulation, the canonical TLR9 machinery activates NF-κB, resulting in Syk-independent transcription of proinflammatory cytokines like IL-6 and TNFα. These cytokines are packaged into secretory vesicles after synthesis. CpG also activates a Syk-dependent signaling cascade, resulting in calcium release through PLCγ2. Calcium binds to CaMKII, leading to its autophosphorylation, a step necessary for activation of its downstream targets. This signaling pathway is important for the trafficking of intracellular TNFα, but not IL-6, to the plasma membrane. Thus, Syk activation downstream of CpG stimulation results in differential trafficking of cytokines.
